Curated chemical-gene interactions, Comparative Toxicogenomics Database
Organism: Ctenopharyngodon idella

Effects on cell and tissue processes:
- [Diethylhexyl Phthalate results in increased reactive oxygen species metabolic process] which results in increased abundance of the compound, in Hepatocytes, Cell Line (PMID 36368504, 37573970)
- evodiamine inhibits the reaction [[Diethylhexyl Phthalate results in increased reactive oxygen species metabolic process] which results in increased abundance of the compound], in Hepatocytes, Cell Line (PMID 36368504, 37573970)
- [Folic Acid affects reactive oxygen species metabolic process] which affects the abundance of the compound, in Gills (PMID 26381932)
- [Folic Acid affects reactive oxygen species metabolic process] which affects the abundance of the compound, in Intestines (PMID 26968494)
- [profenofos affects reactive oxygen species metabolic process] which results in increased abundance of the compound, in Hepatocytes, Cell Line (PMID 34856373)

Compound: Reactive Oxygen Species (MeSH D017382)
